thiamine diphosphate biosynthesis I (E. coli) (MetaCyc pathway)

2 reactions in ModelSEED biochemistry, ordered through shared intermediates.

1. 2 H+ + 4-Amino-2-methyl-5-diphosphomethylpyrimidine + 2-[(2R,5Z)-2-Carboxy-4-methylthiazol-5(2H)-ylidene]ethyl phosphate => CO2 + PPi + Thiamine phosphate
  thiamin phosphate synthase, rxn23043; EC 2.5.1.3
2. ATP + H+ + Thiamine phosphate => ADP + TPP
  ATP:thiamin-phosphate phosphotransferase, rxn00438; EC 2.7.4.16; dG'0 -2.1 +/- 1.8 kcal/mol (dGPredictor)

Classes: Thiamine Diphosphate Biosynthesis; Thiamine Biosynthesis; Vitamin Biosynthesis; Cofactor, Prosthetic Group, Electron Carrier, and Vitamin Biosynthesis

Contained in: superpathway of thiamine diphosphate biosynthesis I